MNXR152675: (3R)-3-hydroxyhexanoyl-[acyl-carrier-protein]:NADP+ oxidoreductase

Reaction: NADP(+) + (R)-3-Hydroxyhexanoyl-[acp] = 3-Oxohexanoyl-[acp] + NADPH
Not balanced or not checked.
Compounds:
- NADP(+) (MNXM5; chebi:58349), C21H25N7O17P3, charge -3, SMILES NC(=O)C1=CC=C[N+]([C@@H]2O[C@H](COP(=O)([O-])OP(=O)([O-])OC[C@H]3O[C@@H](N4C=NC5=C4N=CN=C5N)[C@H](OP(=O)([O-])[O-])[C@@H]3O)[C@@H](O)[C@H]2O)=C1
- (R)-3-Hydroxyhexanoyl-[acp] (MNXM733049; chebi:326), C6H11O2S*, charge 0, SMILES [*]SC(=O)C[C@H](O)CCC
- 3-Oxohexanoyl-[acp] (MNXM728605; chebi:1642), C6H9O2S*, charge 0, SMILES [*]SC(=O)CC(=O)CCC
- NADPH (MNXM738702; chebi:57783), C21H26N7O17P3, charge -4, SMILES NC(=O)C1=CN([C@@H]2O[C@H](COP(=O)([O-])OP(=O)([O-])OC[C@H]3O[C@@H](N4C=NC5=C4N=CN=C5N)[C@H](OP(=O)([O-])[O-])[C@@H]3O)[C@@H](O)[C@H]2O)C=CC1
EC numbers: 1.1.1.-; 1.1.1.100 (3-oxoacyl-[acyl-carrier-protein] reductase); 2.3.1.85 (fatty-acid synthase system); 2.3.1.86 (fatty-acyl-CoA synthase system)

The same reaction in each source database:
- KEGG R04953 ((3R)-3-hydroxyhexanoyl-[acyl-carrier-protein]:NADP+ oxidoreductase): (3R)-3-Hydroxyhexanoyl-[acyl-carrier protein] + NADP+ <=> 3-Oxohexanoyl-[acp] + NADPH + H+
